Pathway figure: Sterol Biosynthesis in Leishmania spp
Paper: Amphotericin B resistance in Leishmania mexicana: Alterations to sterol metabolism and oxidative stress response. Edubiel A. Alpizar-Sosa, et al. PLoS Negl Trop Dis. 2022 Sep;16(9):e0010779. PMC9581426, F3

Caption: Fig 3A) Numbering system of the carbons in the sterol ring (boxed in yellow) and side chain (boxed in blue). Fig 3B) Molecules shadowed (colours) indicate sterols found in this work. Enzymatic steps known in mammals (dotted arrows & boxes) and in Leishmania spp. (solid arrows & boxes) are sterol C14 demethylase, LmxM.11.1100 (C14DM); sterol C24-methyltransferase, LmxM.36.2380 and LmxM.36.2390 (C24SMT) (blue); C8-sterol isomerase, LmxM.08_29.2140 (C8SI) (green); sterol C5 desaturase or lathosterol oxidase, LmxM.23.1300 (C5DS) (red); sterol C22 desaturase or cytochrome p450-like protein, LmxM.29.3550 and/or LmxM.33.3330 (C22SD); sterol C24 reductase, LmxM.32.0680 (C24R) and 3-beta hydroxysteroid dehydrogenase, LmxM.18.0080 (3HSD). C) The position of stigmasta-5,7-dienol within the pathway is unknown. Pathway adapted from the KEGG Database (https://www.genome.jp/kegg/) and references [,****,126***].
